De Novo Transcriptome Sequencing of the Octopus vulgaris Hemocytes Using Illumina RNA-Seq Technology: Response to the Infection by the Gastrointestinal Parasite Aggregata octopiana
De Novo Transcriptome Sequencing of the Octopus vulgaris Hemocytes Using Illumina RNA-Seq Technology: Response to the Infection by the Gastrointestinal Parasite Aggregata octopiana . Sheila Castellanos-Martínez, et al. PLoS One. 2014;9(10):e107873. PMC4199593, Figure 7

Green ellipse indicates proteins identified in the present O. vulgaris library and blue ones indicate absence. (├ direct inhibition). AKT/PKB: RAC-alpha serine/thereonine-protein kinse/Protein kinase B; AIF: Apoptosis-inducing factor 1 mitochondiral; ATM: Ataxia telangiectasia mutated protein; BAX: Apoptosis regulator BAX. Bcl2: Apoptosis regulator Bcl-2; Bcl-XL: Bcl-2 like protein 1; BI1: BAX inhibitor-1; Casp 3, 6, 7, 8, 10: Caspase 3, 6, 7, 8, 10; Cytc: Cytochrome C; DFF40, 45: DNA fragmentation factor of 40 kD, 45 kD; FADD: FAS-associated via death domain; IAP: Inhibitor of apoptosis; IKK: Inhibitor of nuclear factor kappa-Bkinase; IκBα: MyD88: Myeloid differentiation primary response protein MyD88; NF-kappa-B inhibitor alpha. IL3R: Interleukin 3 receptor; NFκB: Nuclear factor kappa-B; PI3K: Phosphatidylinositol 3-kinase; p53: Tumor suppressor p53. RIP1: Receptor interacting serine/threonine-protein kinase1; TRADD: TNF receptor superfamily 1 alpha-associated via death domain; TRAF2: TNF-receptor-associated factor 2; TRAIL: TNF-related apoptosis-inducing ligand; Apaf1: Apoptotic protease-activating factor; FLIP: FADD-like apoptosis regulator; PTEN: Phosphatidylinositol-3, 4, 5-trisphosphate 3 phosphatase and dual specificity protein phosphatase PTEN; Smac: Second mitochondria-derived activator of caspase; Chk1/2: Checkpoint kinases 1, 2.

Automatic matches of the figure's words to Homo sapiens gene names (unchecked): IL3, NGF, BCL2, PTEN, BAX, CASP10, CASP8, APAF1, CASP3, CASP6, ATM
